Molecular mechanisms driving diabetic osteoarthritis: glucotoxicity and insulin resistance
Systemic implications of osteoarthritis: from local degeneration to systemic metabolic Dysregulation. Jing Luo, et al. J Transl Med. 2026;24(NA). PMC13292592, F3

Molecular mechanisms driving diabetic osteoarthritis: glucotoxicity and insulin resistance. This schematic illustrates the deleterious effects of a hyperglycemic, insulin-resistant microenvironment on chondrocyte homeostasis. In the extracellular environment, high glucose promotes the accumulation of advanced glycation end-products (AGEs) and crosslinking with collagen II, forming a “glycation matrix.” AGEs bind to the receptor for AGEs (RAGE), initiating a pro-inflammatory NF-κB cascade. Simultaneously, insulin resistance occurs due to inhibitory serine phosphorylation (P-Ser) of insulin receptor substrate-1 (IRS-1), blocking the protective PI3K/Akt pathway despite insulin binding (InsR). Intracellularly, excessive glucose influx via glucose transporters (GLUTs) causes “glucotoxicity.” this triggers mitochondrial dysfunction (generating reactive oxygen species [ROS], mitochondrial DNA [mtDNA], and damage-associated molecular patterns [DAMPs]), endoplasmic reticulum (ER) stress (unfolded protein response [UPR] and Ca2+ leak), and impaired autophagy (characterized by high mTOR/low AMPK signaling and failed autophagosome fusion). These convergent stress signals promote the nuclear translocation of NF-κB (p65), driving RNA polymerase-mediated transcription of catabolic genes (MMP-13, ADAMTS-5) and inflammatory cytokines (IL-1β, IL-6), leading to matrix degradation

Possible Homo sapiens genes, matched automatically to the figure's text: INSR, IRS1, MTOR
